Ortholog: retinoic acid receptor responder protein 2
KEGG ortholog K10044
Symbol: RARRES2

## Functional classification
  KEGG Orthology (KO) > Not Included in Pathway or Brite > Unclassified: signaling and cellular processes > Signaling proteins

## Genes in model organisms
  Homo sapiens (human): RARRES2
  Mus musculus (house mouse): Rarres2
  Rattus norvegicus (rat): Rarres2

## References
  Vermi W et al. Role of ChemR23 in directing the migration of myeloid and plasmacytoid dendritic cells to lymphoid organs and inflamed skin. J Exp Med 201:509-15 (2005) doi:10.1084/jem.20041310
